Pathway figure: Hypothetical mechanism of action of DA-9601 on TNF-Alpha-induced CCL20 expression in AGS cells
Paper: DA-9601, a standardized extract of Artemisia asiatica, blocks TNF-α-induced IL-8 and CCL20 production by inhibiting p38 kinase and NF-κB pathways in human gastric epithelial cells. Suck-Chei Choi, et al. World J Gastroenterol. 2006 Aug 14;12(30):4850-4858. PMC4087619, Figure 9
Possible Homo sapiens genes, matched automatically to the figure's text: CCL20, NFKBIA, CXCL8, MAPK3, MAPK12, MAPK10, MAP2K1, TNFRSF1A, MAPK13, MAPK11, MAPK14, MAPK9, ATP6AP1, TNF, MAPK1, MAPK8, NFKB1, EMP1

Caption: Hypothetical mechanism of action of DA-9601 on TNF-α-induced CCL20 expression in AGS cells. TNF-α induces activation of three MAPKs. Among three MAPKs, however, activation of p38 kinase involves in NF-κB signaling system. DA-9601 may inhibit NF-κB directly or indirectly through the inhibition of p38 kinase pathway. See text for discussion.
